Coatomer subunit zeta-1 (gene COPZ1, UniProt P61923, HMDBP08336, locus 12q13.2-q13.3); also called Zeta-1 COP, Zeta-1-coat protein

Organism: Homo sapiens
Location: Cytoplasm; Golgi apparatus membrane; Peripheral membrane protein; Peripheral membrane protein; Cytoplasmic vesicle; Cytoplasmic side; Cytoplasmic side; COPI-coated vesicle membrane
General function: Involved in protein binding
Specific function: The zeta subunit may be involved in regulating the coat assembly and, hence, the rate of biosynthetic protein transport due to its association-dissociation properties with the coatomer complex
Domains: Clat_adaptor_s (PF01217)

Associated metabolites:
Guanosine triphosphate

Gene Ontology:
Component: membrane coat; macromolecular complex; protein complex
Function: binding; protein binding
Process: protein transport; transport; intracellular protein transport; establishment of localization; vesicle-mediated transport

References:
PMID 15489334, PMID 19413330, PMID 17525332, PMID 11042152, PMID 10810093, PMID 11056392